Curated chemical-gene interactions, Comparative Toxicogenomics Database
Organism: Mus musculus

The compound results in decreased expression of mRNA:
- Drd4, Eppin, Gpd1, Rhox5 (PMID 19587329)

The compound results in decreased expression of protein:
- Ar (PMID 19587329)

Interactions in context:
- the compound results in increased localization of and results in increased activity of AR protein (PMID 12015321)
- FSHB protein inhibits the reaction [the compound results in decreased expression of DRD4 protein] (PMID 19587329)
- FSHB protein inhibits the reaction [the compound results in decreased expression of EPPIN protein] (PMID 19587329)
- FSHB protein inhibits the reaction [the compound results in decreased expression of GPD1 protein] (PMID 19587329)
- FSHB protein inhibits the reaction [the compound results in decreased expression of RHOX5 protein] (PMID 19587329)
- the compound inhibits the reaction [Testosterone results in increased expression of MET mRNA] (PMID 11139396, 17371283)
- the compound binds to and results in increased activity of NR1I2 protein (PMID 33049310)
- the compound binds to and results in increased activity of PPARG protein (PMID 33049310)
- TPD52 protein results in decreased susceptibility to the compound (PMID 17875733)

Effects on cell and tissue processes:
- the compound results in decreased positive regulation of testosterone secretion, in Testis (PMID 19587329)

Compound: bicalutamide (MeSH C053541)
